Organism: Mus musculus

Receptors in cell-cell communication lists:
- Ednra (Endothelin-1 receptor): listed by Yuzwa 2016
- Ednrb (Endothelin receptor type B): listed by Yuzwa 2016

Ligand: D9Mgc40e